Synthetic Pathway of Hydroxy-1,4-naphthoquinones (2–9)
Tridentate 3-Substituted Naphthoquinone Ruthenium Arene Complexes: Synthesis, Characterization, Aqueous Behavior, and Theoretical and Biological Studies. Heiko Geisler, et al. Inorg Chem. 2021 Jul 5;60(13):9805-9819. PMC8261824, S1

(a) = acetaldehyde, l-proline, Hantzsch ester, DCM, room temperature (rt), 23 h; (b) = cyclohexene, NaBH4, Fe(NO3)3·9H2O; ACN/EtOH, rt, 2 h; (c) = 1-bromo-3-methylbute-2-ene, Pd(Ph3)4, NEt3, 1,4-dioxane, rt, 4 h; (d) = formaldehyde, morpholine/thiomorpholine, EtOH, rt, 4 h; (e) = H2O2, Na2CO3, MeOH; 0 °C to rt, 1.5 h; (f) SiO2, H2SO4, THF, 70 °C; (g) = H2O, NaOH, rt, 1 h; (h) = H2O, KOH, 70 °C, 3 h.
